rno-miR-148a-3p
Rattus norvegicus, miRTarBase

Content: experimentally tested microRNA to target interactions; genes are those of the organism named

Repressed targets with strong evidence (1):
- Synj1 (synaptojanin 1): Immunofluorescence, Luciferase reporter assay, Microarray, qRT-PCR, Western blotting; PMID 33441699
